Complex: SYNE2-TMEM67 complex
Species: Homo sapiens
Database: CORUM
Functions: actin cytoskeleton organization; cilium assembly
Cell line: HEK 293 cells
Purification: coimmunoprecipitation
Reference: PMID 19596800

Subunits (2):
- SYNE2 (spectrin repeat containing nuclear envelope protein 2): Nesprin-2
- TMEM67 (transmembrane protein 67): Meckelin
